One subsystem of OptFlux repository model iCyn731, a genome-scale metabolic model of an organism that the file does not name: 1 reaction and 1 gene.
The model file names no subsystems; reactions are grouped by the subsystem or pathway that their identifiers have in BiGG, VMH, KEGG or MetaCyc, so a group may be only a fragment of its pathway.

1. Choline sulfate sulfohydrolase, EC 3.1.6.6
   H2O + Choline sulfate → H+ + Sulfate + Choline  (cytosol)
   Genes: Cyan7425_4529

Subsystem: choline-O-sulfate degradation